Organism: Caldanaerobacter subterraneus subsp. tengcongensis (strain DSM 15242 / JCM 11007 / NBRC 100824 / MB4) (Thermoanaerobacter tengcongensis)

Member: Anhydro-N-acetylmuramic acid kinase, gene anmK (TTE0217), UniProt Q8RD30, EC 2.7.1.170
  1,6-anhydro-N-acetyl-beta-muramate + ATP + H2O = N-acetyl-D-muramate 6-phosphate + ADP + H(+) [RHEA:24952]
  Function: Catalyzes the specific phosphorylation of 1,6-anhydro-N-acetylmuramic acid (anhMurNAc) with the simultaneous cleavage of the 1,6-anhydro ring, generating MurNAc-6-P. Is required for the utilization of anhMurNAc either imported from the medium or derived from its own cell wall murein, and thus plays a role in cell wall recycling.
  Evidence for the pathway: by sequence model

Pathway: 1,6-anhydro-N-acetylmuramate degradation (amino-sugar metabolism) in Caldanaerobacter subterraneus subsp. tengcongensis (strain DSM 15242 / JCM 11007 / NBRC 100824 / MB4) (Thermoanaerobacter tengcongensis).
